RUFY3
Organism: Homo sapiens
Identifier: Q7L099
Protein name: Protein RUFY3

Regulation collected from pathway and interaction resources:
MYC (Myc proto-oncogene protein) inhibits RUFY3 [SPIKE; PMID 17093053]
PAK1 (Serine/threonine-protein kinase PAK 1) activates RUFY3 [SIGNOR; PMID 25766321]
AR (Androgen receptor) regulates transcription of RUFY3 [HTRIdb; PMID 20610535]
FOXP3 (Forkhead box protein P3) regulates transcription of RUFY3 [HTRIdb; PMID 20554955]
Binding partners, no direction known: UNC119 [HPRD, SPIKE; PMID 16169070, 17145710]

Intercellular roles and location: intracellular